MNXR182140: RXN-11196.c.metaexp.CPD-9958_UBIQUINONE-10

Reaction: ubiquinol-10 + 1-pyrroline-2-carboxylate = ubiquinone-10 + D-proline
Mass and charge balanced.
Compounds:
- ubiquinol-10 (MNXM1108515; chebi:64183), C59H92O4, charge 0, SMILES COC1=C(O)C(C)=C(C/C=C(\C)CC/C=C(\C)CC/C=C(\C)CC/C=C(\C)CC/C=C(\C)CC/C=C(\C)CC/C=C(\C)CC/C=C(\C)CC/C=C(\C)CCC=C(C)C)C(O)=C1OC
- 1-pyrroline-2-carboxylate (MNXM957; chebi:39785), C5H7NO2, charge 0, SMILES O=C([O-])C1=[NH+]CCC1
- ubiquinone-10 (MNXM1364539; chebi:46245), C59H90O4, charge 0, SMILES COC1=C(OC)C(=O)C(C/C=C(\C)CC/C=C(\C)CC/C=C(\C)CC/C=C(\C)CC/C=C(\C)CC/C=C(\C)CC/C=C(\C)CC/C=C(\C)CC/C=C(\C)CCC=C(C)C)=C(C)C1=O
- D-proline (MNXM162989; chebi:57726), C5H9NO2, charge 0, SMILES O=C([O-])[C@H]1CCC[NH2+]1
EC numbers: 1.4.5.-

The same reaction in each source database:
- ModelSEED rxn37043 (RXN-11196.c.metaexp.CPD-9958_UBIQUINONE-10): D-Proline + Ubidecarenone = ubiquinol(10) + 1-pyrroline 2-carboxylate
